Organism: Thunnus obesus (Bigeye tuna)

Sub-pathway: isocitrate from oxaloacetate
Step 1 of 2: Citrate synthase, mitochondrial, gene cs, UniProt Q6S9V8, EC 2.3.3.1
  oxaloacetate + acetyl-CoA + H2O = citrate + CoA + H(+) [RHEA:16845]
  Location: Mitochondrion matrix
  Function: Key enzyme of the Krebs tricarboxylic acid cycle which catalyzes the synthesis of citrate from acetyl coenzyme A and oxaloacetate.

Pathway: tricarboxylic acid cycle (carbohydrate metabolism) in Thunnus obesus (Bigeye tuna).
